A drug group

Class
Antineoplastic
DG01918  Tyrosine kinase inhibitor
DG01917  Receptor tyrosine kinase inhibitor
DG03162  EGFR inhibitor
Transporter substrate
DG01665  ABCB1 substrate

The drug group described above: Afatinib
KEGG drug group DG00717

Members
D09724  Afatinib (USAN/INN)
D09733  Afatinib dimaleate (USAN); Afatinib maleate (JAN)  <JP/US>

Comment
ATC code: L01EB03
